RPN2 (ribophorin II)
Signalling relations curated in SPIKE. Organism: Homo sapiens.

- Interacts with: H2AX (IP) [PMID 20000738]; NDRG1 (Y2H) [PMID 17145710, 17220478]; TSC22D1 (Y2H) [PMID 17145710, 17353931]; TNIK (Y2H) [PMID 17145710]; EZH2 (IP) [PMID 16169070]; NME2 (Y2H) [PMID 17145710, 17353931]; SAP18 (Y2H) [PMID 17145710, 17353931]; RAB5IF (Y2H) [PMID 17145710, 17353931]; MAGEA6 (Y2H) [PMID 17145710, 17353931]; ARF6 (Y2H) [PMID 17145710]; GSTK1 (Y2H) [PMID 17145710, 17353931]; TMBIM4 (Y2H) [PMID 17145710, 17353931]; PHLDA3 (Y2H) [PMID 17145710, 17353931]